Automatic matches of the figure's words to Homo sapiens gene names (unchecked): LMO1, NRG1, RAC1, ACE2

Caption: Key cellular signaling cascades regulating morphogenesis in C. albicans. Numerous signaling pathways regulate C. albicans morphogenesis; the six most well-characterized pathways along with many of the key proteins involved in each pathway are depicted.
Paper: Regulatory Circuitry Governing Fungal Development, Drug Resistance, and Disease. Rebecca S. Shapiro, et al. Microbiol Mol Biol Rev. 2011 Jun;75(2):213-267. PMC3122626, F4
Pathway figure: Key cellular signaling cascades regulating morphogenesis in C
